Set: JURGEN_CAT5_STEM_UP
Species: Arabidopsis thaliana
Database: PlantGSEA
Description: Cat 5 (linear up) in stem expression cluster (Arabidopsis) (TableS4 PubmedID:15918878)

Different stages of vascular and interfascicular fiber differentiation can be identified along the axis of bolting stems in Arabidopsis. To gain insights into the metabolic, developmental, and regulatory events that control this pattern, we applied global transcript profiling employing an Arabidopsis full-genome longmer microarray. More than 5000 genes were differentially expressed, among which more than 3000 changed more than twofold, and were placed into eight expression clusters based on polynomial regression models. Within these, 182 upregulated transcription factors represent candiDate regulators of fiber development. A subset of these candiDates has been associated with fiber development and/or secondary wall formation and lignification in the literature, making them targets for functional studies and comparative genomic analyses with woody plants. Analysis of differentially expressed phenylpropanoid genes identified a set known to be involved in lignin biosynthesis. These were used to anchor co-expression analyses that allowed us to identify candiDate genes encoding proteins involved in monolignol transport and monolignol dehydrogenation and polymerization. Similar analyses revealed candiDate genes encoding enzymes that catalyze missing links in the shikimate pathway, namely arogenate dehydrogenase and prephenate aminotransferase
Authors: Liming Lai and Xijin Ge
Collection: Literature

Genes (105):
AT3G19910, NF-YA8, ERF104, MAF1, AGL56, RAP2.10, AT3G57600, ZFP4, AT3G25990, AT1G11020, MYB119, NF-YC13, AT2G01060, NAC105, AT5G51910, AT4G37180, GT-1, NF-YA7, GBF4, HOS10, WRKY3, HB16, WRKY4, NF-YC11, TLP3,
AT5G65130, AT5G48655, VAL3, PIF3, bHLH121, AT1G74840, AT5G19430, HAT2, WRKY67, DREB2C, SCL5, AL4, MYB33, TGA3, ARF2, ZIM, SPL12, TT16, AGL81, BBX9, AT3G50650, PIL1, MYB78, bHLH104, AT2G20400,
OBP3, AGL103, AT4G29100, IDD2, AT1G35560, NAC052, CCA1, WRKY22, AT4G10160, MYB52, LRL1, ZFP5, BIM2, NF-YA1, HFR1, WRKY26, RGL2, CDF3, OBP4, AT1G28310, COL2, AHBP-1B, MYC3, CRF4, bZIP1,
STOP1, RR1, AT1G29950, ARF10, NF-YA4, AT4G39780, ABS2, AT5G40310, AT5G65590, SVP, ARF18, NAC3, BBX14, HAT14, RAV1, AT4G05170, GBF2, AGL54, XERICO, COL5, bZIP44, MYB62, AL3, TGA4, BBX15,
AT4G31060, AP2, MYB57, AT1G19000, HB-1
